ent-cassa-12,15-dien-2-one (cpd32800) in ModelSEED biochemistry

formula C20H30O, charge 0, mass 286.456; SMILES C=CC1=CC[C@@H]2[C@H](CC[C@@H]3C(C)(C)CC(=O)C[C@@]23C)[C@@H]1C; InChIKey UAILOMMIENLFJQ-HSJLDRMUSA-N

Synonyms: (5beta,8alpha,9beta,10alpha,14beta)-13-ethenyl-14-methylpodocarp-12-en-2-one; 2-keto-ent-cassa-12,15-diene; 2-oxo-ent-cassa-12,15-diene

MetaCyc CPD-20324; ChEBI 138969

Formed in:
- O2 + Reduced flavin + ent-cassa-12,15-dien-2beta-ol <=> 2 H2O + H+ + Flavin + ent-cassa-12,15-dien-2-one (rxn40995)
- O2 + ent-cassa-12,15-dien-2beta-ol + reduced [NADPH--hemoprotein reductase] <=> 2 H2O + H+ + ent-cassa-12,15-dien-2-one + oxidized [NADPH--hemoprotein reductase] (rxn53907)
Consumed in:
- O2 + Reduced flavin + ent-cassa-12,15-dien-2-one <=> H2O + H+ + Flavin + ent-3beta-hydroxycassa-12,15-dien-2-one (rxn44580)
- O2 + ent-cassa-12,15-dien-2-one + reduced [NADPH--hemoprotein reductase] <=> H2O + H+ + ent-3beta-hydroxycassa-12,15-dien-2-one + oxidized [NADPH--hemoprotein reductase] (rxn53908)